Molybdopterin biosynthesis in Shewanella putrefaciens (strain CN-32 / ATCC BAA-453)

Class: Cofactor biosynthesis

Member: Cyclic pyranopterin monophosphate synthase, gene moaC (Sputcn32_0390), UniProt A4Y2D9, EC 4.6.1.17
  (8S)-3',8-cyclo-7,8-dihydroguanosine 5'-triphosphate = cyclic pyranopterin phosphate + diphosphate [RHEA:49580]
  Function: Catalyzes the conversion of (8S)-3',8-cyclo-7,8-dihydroguanosine 5'-triphosphate to cyclic pyranopterin monophosphate (cPMP).
  Evidence for the pathway: by sequence model
